Pathway: glycolysis
Organism: Sulfolobus acidocaldarius (strain ATCC 33909 / DSM 639 / JCM 8929 / NBRC 15157 / NCIMB 11770)

Class: Carbohydrate degradation

Sub-pathway: D-glyceraldehyde 3-phosphate from glycerone phosphate
Step 1 of 1: Triosephosphate isomerase, gene tpiA (Saci_0117), UniProt Q4JCD8, EC 5.3.1.1
  D-glyceraldehyde 3-phosphate = dihydroxyacetone phosphate [RHEA:18585]
  Location: Cytoplasm
  Function: Involved in the gluconeogenesis. Catalyzes stereospecifically the conversion of dihydroxyacetone phosphate (DHAP) to D-glyceraldehyde-3-phosphate (G3P).
  Evidence for the pathway: by sequence model

Sub-pathway: pyruvate from D-glyceraldehyde 3-phosphate
Step 1 of 5: Glyceraldehyde-3-phosphate dehydrogenase, gene gap (Saci_1356), UniProt Q4J940, EC 1.2.1.59
  D-glyceraldehyde 3-phosphate + phosphate + NADP(+) = (2R)-3-phospho-glyceroyl phosphate + NADPH + H(+) [RHEA:10296]
  D-glyceraldehyde 3-phosphate + phosphate + NAD(+) = (2R)-3-phospho-glyceroyl phosphate + NADH + H(+) [RHEA:10300]
  Location: Cytoplasm
  Evidence for the pathway: by sequence model
Step 2 of 5: Phosphoglycerate kinase, gene pgk (Saci_1355), UniProt Q4J939, EC 2.7.2.3
  (2R)-3-phosphoglycerate + ATP = (2R)-3-phospho-glyceroyl phosphate + ADP [RHEA:14801]
  Location: Cytoplasm
  Evidence for the pathway: by sequence model
Step 3 of 5: 2,3-bisphosphoglycerate-independent phosphoglycerate mutase, gene apgM (Saci_0837), UniProt Q4JAH5, EC 5.4.2.12
  (2R)-2-phosphoglycerate = (2R)-3-phosphoglycerate [RHEA:15901]
  Evidence for the pathway: by sequence model
Step 4 of 5: Enolase, gene eno (Saci_1377), UniProt Q4J920, EC 4.2.1.11
  (2R)-2-phosphoglycerate = phosphoenolpyruvate + H2O [RHEA:10164]
  Cofactors: Mg(2+)
  Location: Cytoplasm. Secreted. Cell surface
  Function: Catalyzes the reversible conversion of 2-phosphoglycerate (2-PG) into phosphoenolpyruvate (PEP). It is essential for the degradation of carbohydrates via glycolysis.
  Evidence for the pathway: by sequence model
